Organism: Nitratidesulfovibrio vulgaris (strain DSM 19637 / Miyazaki F) (Desulfovibrio vulgaris)

Member: Bifunctional protein FolD, gene folD (DvMF_1809), UniProt B8DMA9, EC 1.5.1.5, 3.5.4.9
  (6R)-5,10-methylene-5,6,7,8-tetrahydrofolate + NADP(+) = (6R)-5,10-methenyltetrahydrofolate + NADPH [RHEA:22812]
  (6R)-5,10-methenyltetrahydrofolate + H2O = (6R)-10-formyltetrahydrofolate + H(+) [RHEA:23700]
  Evidence for the pathway: by sequence model
Member: Serine hydroxymethyltransferase, gene glyA (DvMF_3097), UniProt B8DJF7, EC 2.1.2.1
  (6R)-5,10-methylene-5,6,7,8-tetrahydrofolate + glycine + H2O = (6S)-5,6,7,8-tetrahydrofolate + L-serine [RHEA:15481]
  Cofactors: pyridoxal 5'-phosphate
  Location: Cytoplasm
  Function: Catalyzes the reversible interconversion of serine and glycine with tetrahydrofolate (THF) serving as the one-carbon carrier. This reaction serves as the major source of one-carbon groups required for the biosynthesis of purines, thymidylate, methionine, and other important biomolecules. Also exhibits THF-independent aldolase activity toward beta-hydroxyamino acids, producing glycine and aldehydes, via a retro-aldol mechanism.
  Evidence for the pathway: by sequence model

Pathway: tetrahydrofolate interconversion (one-carbon metabolism) in Nitratidesulfovibrio vulgaris (strain DSM 19637 / Miyazaki F) (Desulfovibrio vulgaris).
